Organism: Shewanella sp MR-7
Source: RegPrecise 3
Regulator type: Transcription factor
Regulation mode: repressor
Size: 5 genes in 2 operons
Method: comparative genomics reconstruction; positions are relative to the first gene's start codon

Regulated operons:
Operon bioB-bioF-bioC-bioD
  Site: TGGTAAACC-(15)-CGTTGACAG at -89 (score 7.8)
  bioB (Shewmr7_2431): Biotin synthase (EC 2.8.1.6)
  bioF (Shewmr7_2430): 8-amino-7-oxononanoate synthase (EC 2.3.1.47)
  bioC (Shewmr7_2429): Biotin synthesis protein bioC
  bioD (Shewmr7_2428): Dethiobiotin synthetase (EC 6.3.3.3)
Operon bioA
  Site: CTGTCAACG-(15)-GGTTTACCA at -66 (score 7.8)
  bioA (Shewmr7_2432): Adenosylmethionine-8-amino-7-oxononanoate aminotransferase (EC 2.6.1.62)

Regulon: BirA regulon
Biological process: Biotin biosynthesis
Effector: Biotin
Regulator family: BirA
Regulator locus tag: Shewmr7_0177
Regulog: BirA - Shewanellaceae
